allicin
Gobiocypris rarus, Comparative Toxicogenomics Database, MeSH C006452

Interactions in context:
- allicin inhibits the reaction [bisphenol A results in decreased expression of APOC1 mRNA] (PMID 36860429)
- allicin inhibits the reaction [bisphenol A results in decreased expression of APOC2 mRNA] (PMID 36860429)
- [allicin co-treated with bisphenol A] results in decreased expression of APOE mRNA (PMID 36860429)
- [allicin co-treated with bisphenol A] results in decreased activity of CAT protein (PMID 36860429)
- [allicin co-treated with bisphenol A] results in increased expression of FASN protein (PMID 36860429)
- [allicin co-treated with bisphenol A] results in decreased expression of GPD1A mRNA (PMID 36860429)
- [allicin co-treated with bisphenol A] results in decreased expression of PGK1 mRNA (PMID 36860429)
- [allicin co-treated with bisphenol A] results in decreased expression of TPI1 mRNA (PMID 36860429)

Effects on cell and tissue processes:
- allicin inhibits the reaction [bisphenol A results in increased acetyl-CoA carboxylase activity], in Liver (PMID 36860429)
- [allicin co-treated with bisphenol A] results in increased carnitine O-palmitoyltransferase activity, in Liver (PMID 36860429)
- [allicin co-treated with bisphenol A] results in decreased glutathione peroxidase activity, in Liver (PMID 36860429)
- allicin inhibits the reaction [bisphenol A results in increased glycerol-3-phosphate O-acyltransferase activity], in Liver (PMID 36860429)
- allicin inhibits the reaction [bisphenol A results in increased lipid droplet formation], in Liver (PMID 36860429)
- allicin inhibits the reaction [bisphenol A results in decreased superoxide dismutase activity], in Liver (PMID 36860429)
- allicin inhibits the reaction [[bisphenol A affects triglyceride metabolic process] which results in increased abundance of Triglycerides], in Liver (PMID 36860429)
